MNXR165062: reaction in the MetaNetX namespace

Reaction: selenophosphate (MNXM1339) + H(+) (MNXM1) + a 5-methylaminomethyl-2-(S-geranyl)thiouridine34 in tRNA (MNXM744106) = a 5-methylaminomethyl-2-(Se-phospho)selenouridine34 in tRNA (MNXM744107) + (2E)-thiogeraniol (MNXM747298)
Mass and charge balanced.
Compounds:
- selenophosphate (MNXM1339; chebi:16144), O3PSe, charge -3, SMILES [O-]P([O-])([O-])=[Se]
- H(+) (MNXM1; mnx:PROTON), H, charge 1, SMILES [H+]
- a 5-methylaminomethyl-2-(S-geranyl)thiouridine34 in tRNA (MNXM744106; metacycM:mnm5GeS2U), C21H32N3O11P2S*2, charge -1, SMILES [*]OP(=O)([O-])OC[C@H]1O[C@@H](N2C=C(C[NH2+]C)C(=O)N=C2SC/C=C(\C)CCC=C(C)C)[C@H](O)[C@@H]1OP(=O)([O-])O[*]
- a 5-methylaminomethyl-2-(Se-phospho)selenouridine34 in tRNA (MNXM744107; metacycM:mnm5SeP2U), C11H15N3O14P3Se*2, charge -3, SMILES [*]OP(=O)([O-])OC[C@H]1O[C@@H](N2C=C(C[NH2+]C)C(=O)N=C2[Se]P(=O)([O-])[O-])[C@H](O)[C@@H]1OP(=O)([O-])O[*]
- (2E)-thiogeraniol (MNXM747298; chebi:143703), C10H18S, charge 0, SMILES CC(C)=CCC/C(C)=C/CS

The same reaction in each source database:
- MetaCyc RXN-20756: selenophosphate + a 5-methylaminomethyl-2-(S-geranyl)thiouridine34 in tRNA => a 5-methylaminomethyl-2-(Se-phospho)selenouridine34 in tRNA + (2E)-3,7-dimethylocta-2,6-diene-1-thiol
